KATNAL1: innate immunity interactions
Curated in InnateDB. Organism: Homo sapiens.

KATNAL1 interacts with ELAVL1 (physical association; KATNAL1 rna). anti bait coimmunoprecipitation, epithelial cell, cervical cell line, PMID 19322201